Organism: Clostridium kluyveri (strain NBRC 12016)

Sub-pathway: L-isoleucine from 2-oxobutanoate
Step 3 of 4: Dihydroxy-acid dehydratase, gene ilvD (CKR_1573), UniProt B9E299, EC 4.2.1.9
  (2R)-2,3-dihydroxy-3-methylbutanoate => 3-methyl-2-oxobutanoate + H2O [RHEA:24809]
  (2R,3R)-2,3-dihydroxy-3-methylpentanoate => (S)-3-methyl-2-oxopentanoate + H2O [RHEA:27694]
  Cofactors: [2Fe-2S] cluster, Mg(2+)
  Function: Functions in the biosynthesis of branched-chain amino acids. Catalyzes the dehydration of (2R,3R)-2,3-dihydroxy-3-methylpentanoate (2,3-dihydroxy-3-methylvalerate) into 2-oxo-3-methylpentanoate (2-oxo-3-methylvalerate) and of (2R)-2,3-dihydroxy-3-methylbutanoate (2,3-dihydroxyisovalerate) into 2-oxo-3-methylbutanoate (2-oxoisovalerate), the penultimate precursor to L-isoleucine and L-valine, respectively.
  Evidence for the pathway: by sequence model

Pathway: L-isoleucine biosynthesis (amino-acid biosynthesis) in Clostridium kluyveri (strain NBRC 12016).
